Organism: Homo sapiens
EC: 2.1.1.-

Function:
Methylates (mono and asymmetric dimethylation) the guanidino nitrogens of arginyl residues in some proteins

Reactions catalysed:
L-Histidine + S-Adenosylmethionine => 3-Methylhistidine + S-Adenosylhomocysteine

Enzyme or complex: Protein arginine N-methyltransferase 3 (PRMT3, UniProt O60678)